Phagocytic microglia and macrophages in brain injury and repair
Phagocytic microglia and macrophages in brain injury and repair. Fang Yu, et al. CNS Neurosci Ther. 2022 Sep;28(9):1279-1293. PMC9344092, F2

Microglia/macrophage transcription pathways that modulate phagocytosis following brain injuries. STAT6 signaling pathways might be modulated by IL‐4/IL‐13 or IL‐33, thereby modifying the phagocytic ability of microglia/macrophages. The STAT6 pathway also interacts with PPARγ and enhances microglia/macrophage phagocytosis in ischemic stroke. PPARγ, Nrf2, and HIF‐1α/β signaling induce expression of CD36 on the cell surface of microglia/macrophages, while HIF‐1α/β signaling may increase cell surface presentation of MFG‐E8 and magnify the phagocytic capability of microglia/macrophages following stroke

Automatic matches of the figure's words to Homo sapiens gene names (unchecked): IL4R, STAT6, IL33, ARG1, ST2, CD36
Automatic matches of the figure's words to Mus musculus gene names (unchecked): Stat6, Arg1, Cd36, Hif1a
